Drug: Hydroxyzine (INN)
KEGG drug D08054
Also called: Marex (TN)

Properties:
  Formula: C21H27ClN2O2
  Exact mass: 374.1761
  Mol weight: 374.90

Efficacy:
  Tranquilizer, H1 receptor antagonist

Targets:
  HRH1

Pathways of the targets:
  Calcium signaling pathway (hsa04020)
  Neuroactive ligand-receptor interaction (hsa04080)

Class:
  Anti-allergic agent
  DG01557  Histamine receptor antagonist
  DG01482  Histamine receptor H1 antagonist

Classification:
  Anatomical Therapeutic Chemical (ATC) classification > N NERVOUS SYSTEM > N05 PSYCHOLEPTICS > N05B ANXIOLYTICS > N05BB Diphenylmethane derivatives > N05BB01 Hydroxyzine
  Drug groups > Anti-allergic agent > DG01557  Histamine receptor antagonist > DG01482  Histamine receptor H1 antagonist > DG00912  Hydroxyzine
  Target-based classification of drugs > G Protein-coupled receptors > Rhodopsin family > Histamine > HRH1

Comment:
  Same as: C07045
  ATC code: N05BB01
  Chemical structure group: DG00912
  Product (DG00912): D00672<JP/US> D01096<JP/US>

Cross-references:
  CAS: 68-88-2
  PubChem: 96024747
  ChEBI: 5818
  LigandBox: D08054
  NIKKAJI: J4.860G
